MNXR185641: reaction in the MetaNetX namespace

Reaction: UDP + an anthocyanidin 3,5-di-O-beta-D-glucoside = UDP-alpha-D-glucose + Anthocyanidin-3-O-beta-D-glucosides
Not balanced or not checked.

The same reaction in each source database:
- ModelSEED rxn44283: UDP-glucose + Anthocyanidin-3-O-beta-D-glucosides = UDP + H+ + Anthocyanidin-3,5-diglucoside
